Reaction: Extracellular lipopolysaccharide group O:66 with a short O antigen polysaccharide + undecaprenyl diphosphate = Periplasmic O antigen group O:66 polysaccharide with a short chain length (15 repeat units) + Core oligosaccharide lipid A
Not balanced or not checked.
Compounds:
- Extracellular lipopolysaccharide group O:66 with a short O antigen polysaccharide (MNXM1092191; biggM:LPS66_ST)
- undecaprenyl diphosphate (MNXM1364680; chebi:53042), C55H92O7P2, charge 0, SMILES CC(C)=CCCC(C)=CCCC(C)=CCCC(C)=CCCC(C)=CCCC(C)=CCCC(C)=CCCC(C)=CCCC(C)=CCCC(C)=CCCC(C)=CCOP(=O)(O)OP(=O)(O)O
- Periplasmic O antigen group O:66 polysaccharide with a short chain length (15 repeat units) (MNXM1092399; biggM:OA66_ST)
- Core oligosaccharide lipid A (MNXM47647; biggM:colipa), C176H307N2O100P4, charge -7, SMILES CCCCCCCCCCCCCC(=O)OC(CCCCCCCCCCC)CC(=O)OC1C(NC(=O)CC(CCCCCCCCCCC)OC(=O)CCCCCCCCCCC)C(OCC2OC(OP(=O)([O-])O)C(NC(=O)CC(O)CCCCCCCCCCC)C(OC(=O)CC(O)CCCCCCCCCCC)C2O)OC(COC2(C(=O)[O-])CC(OC3(C(=O)[O-])CC(OC4(C(=O)[O-])CC(O)C(O)C(C(O)CO)O4)C(OC4OC(C)C(O)C(O)C4O)C(C(O)CO)O3)C(OC3OC(C(O)CO)C(OP(=O)([O-])O)C(OC4OC(C(O)COC5OC(C(O)CO)C(O)C(O)C5O)C(OP(=O)([O-])O)C(OC5OC(COC6OC(CO)C(O)C(O)C6O)C(O)C(OC6OC(CO)C(O)C(O)C6OC6OC(COC7OC(C(O)CO)C(O)C(O)C7O)C(O)C(O)C6O)C5O)C4O)C3O)C(C(O)CO)O2)C1OP(=O)([O-])O

The same reaction in each source database:
- BiGG: H+ + Undecaprenyl diphosphate + Extracellular lipopolysaccharide group O:66 with a short O antigen polysaccharide = Core oligosaccharide lipid A + Periplasmic O antigen group O:66 polysaccharide with a short chain length (15 repeat units)

Names: Short O-antigen polysaccharide consisting of 15 repeat units group O:66 to lipopolysaccharide ligase

Source identifiers: BiGG OA66LST
MetaNetX MNXR160092
